A compound

## Properties
- Formula: C4H4O6
- Exact mass: 148.0008
- Mol weight: 148.07

## Reactions
- D-Glycerate + NAD+ + CO2 <=> this compound + NADH + H+ (R01749, EC 1.1.1.92)
- D-Glycerate + NADP+ + CO2 <=> this compound + NADPH + H+ (R01750, EC 1.1.1.92)
- meso-Tartaric acid + NAD+ <=> this compound + NADH + H+ (R02545, EC 1.1.1.93)
- Dihydroxyfumarate <=> this compound (R03128)
- (R,R)-Tartaric acid + NAD+ <=> this compound + NADH + H+ (R06180, EC 1.1.1.93)

## Pathways
- Glyoxylate and dicarboxylate metabolism (map00630)
- Metabolic pathways (map01100)

Name of this compound: 2-Hydroxy-3-oxosuccinate
KEGG compound C03459
Also called: Oxaloglycolate

## Cross-references
- PubChem: 6279
- ChEBI: 17778
- NIKKAJI: J1.796.992G
